Curated chemical-gene interactions, Comparative Toxicogenomics Database
Organism: Mus musculus

Interactions in context:
- [CYP2C29 protein results in increased reduction of 4-hydroxy-2-nonenal] which results in increased chemical synthesis of the compound (PMID 21766881)

Compound: 1,4-dihydroxy-2-nonene (MeSH C091765)
